MNXR202642: reaction in the MetaNetX namespace

Reaction: CMP (MNXM1103302) + [alpha-N-acetylneuraminyl-(2->8)](n+1)-alpha-N-acetylneuraminyl-(2->8)-alpha-N-acetylneuraminyl-(2->3)-beta-D-galactosyl-(1->4)-beta-D-glucosyl-(1<->1)-ceramide (MNXM1560862) = CMP-N-acetyl-beta-neuraminate (MNXM1103953) + [alpha-N-acetylneuraminyl-(2->8)](n)-alpha-N-acetylneuraminyl-(2->8)-alpha-N-acetylneuraminyl-(2->3)-beta-D-galactosyl-(1->4)-beta-D-glucosyl-(1<->1)-ceramide (MNXM1560861)
Not balanced or not checked.
Compounds:
- CMP (MNXM1103302; chebi:60377), C9H12N3O8P, charge -2, SMILES NC1=NC(=O)N([C@@H]2O[C@H](COP(=O)([O-])[O-])[C@@H](O)[C@H]2O)C=C1
- [alpha-N-acetylneuraminyl-(2->8)](n+1)-alpha-N-acetylneuraminyl-(2->8)-alpha-N-acetylneuraminyl-(2->3)-beta-D-galactosyl-(1->4)-beta-D-glucosyl-(1<->1)-ceramide (MNXM1560862; rheaP:18935)
- CMP-N-acetyl-beta-neuraminate (MNXM1103953; chebi:57812), C20H29N4O16P, charge -2, SMILES CC(=O)N[C@H]1[C@H]([C@H](O)[C@H](O)CO)O[C@](OP(=O)([O-])OC[C@H]2O[C@@H](N3C=CC(N)=NC3=O)[C@H](O)[C@@H]2O)(C(=O)[O-])C[C@@H]1O
- [alpha-N-acetylneuraminyl-(2->8)](n)-alpha-N-acetylneuraminyl-(2->8)-alpha-N-acetylneuraminyl-(2->3)-beta-D-galactosyl-(1->4)-beta-D-glucosyl-(1<->1)-ceramide (MNXM1560861; rheaP:18881)

The same reaction in each source database:
- Rhea 77371: [alpha-N-acetylneuraminyl-(2->8)](n)-alpha-N-acetylneuraminyl-(2->8)-alpha-N-acetylneuraminyl-(2->3)-beta-D-galactosyl-(1->4)-beta-D-glucosyl-(1<->1)-ceramide + CMP-N-acetyl-beta-neuraminate = [alpha-N-acetylneuraminyl-(2->8)](n+1)-alpha-N-acetylneuraminyl-(2->8)-alpha-N-acetylneuraminyl-(2->3)-beta-D-galactosyl-(1->4)-beta-D-glucosyl-(1<->1)-ceramide + CMP + H(+)
